Caption: De novo and salvage biosynthetic pathway of UDP-GlcA and UDP-GalA. A), Glucuronokinase (GlcAK); B) UDP-sugar pyrophosphorylase (USP); C) UDP-glucose 6-dehydrogenase; D) Phosphoglucomutase; E) UTP: glucose-1-phosphate uridylyltransferase (GalU); F) UDP-Glc 4’-epimerase (GalE); G) UDP-galactose 6-dehydrogenase; H) galacturonokinase (GalAK); I) UDP-galacturonate pyrophosphorylase.
Paper: Comparing substrate specificity of two UDP-sugar Pyrophosphorylases and Efficient One-pot Enzymatic Synthesis of UDP-GlcA and UDP-GalA. Yuxi Guo, et al. Carbohydr Res. ;411:1-5. PMC4481193, F1
Pathway figure: De novo and salvage biosynthetic pathway of UDP-GlcA and UDP-GalA
